Reaction: 3 H+ + 3 NADPH + 3 O2 + Obtusifoliol <-> 4 H2O + 3 NADP+ + Formate + 4alpha-Methyl-5alpha-ergosta-8,14,24(28)-trien-3beta-ol (SABIO-RK)
Pathways: Biosynthesis of secondary metabolites; Metabolic pathways; Steroid biosynthesis
KEGG Reaction: R05731

Aspergillus fumigatus: sterol 14alpha-demethylase (EC 1.14.14.154), cyp51B (E9QY26). Source: Structure- Functional Characterization of Cytochrome P450 Sterol 14α-Demethylase (CYP51B) from Aspergillus fumigatus and Molecular Basis for the Development of Antifungal Drugs (PMID 26269599).
  - H+ + Obtusifoliol + O2 + NADPH => NADP+ + H2O + Formate + 4alpha-Methyl-5alpha-ergosta-8,14,24(28)-trien-3beta-ol